# References for The Chloroplastic Cold-regulated 413 inner membrane protein 1, Cor413im1 (Cor413im1) Family (TC 9.B.166)

Okawa, K., H. Inoue, F. Adachi, K. Nakayama, Y. Ito-Inaba, D.J. Schnell, S. Uehara, and T. Inaba. (2014). Targeting of a polytopic membrane protein to the inner envelope membrane of chloroplasts in vivo involves multiple transmembrane segments. J Exp Bot 65: 5257-5265.